Reaction: 1-18:2-2-16:1-monogalactosyldiacylglycerol = (2S)-1-O-(7Z,10Z)-hexadecadienoyl-2-O-linoleoyl-3-O-beta-D-galactopyranosyl-sn-glycerol
Not balanced or not checked.
Compounds:
- 1-18:2-2-16:1-monogalactosyldiacylglycerol (MNXM6593; metacycM:CPD-8075), C43H76O10, charge 0, SMILES CCCCC/C=C\C/C=C/CCCCCCCC(=O)OC[C@H](CO[C@@H]1O[C@H](CO)[C@H](O)[C@H](O)[C@H]1O)OC(=O)CCCCC/C=C\CCCCCCCC
- (2S)-1-O-(7Z,10Z)-hexadecadienoyl-2-O-linoleoyl-3-O-beta-D-galactopyranosyl-sn-glycerol (MNXM6594; chebi:83006), C43H74O10, charge 0, SMILES CCCCC/C=C\C/C=C\CCCCCCCC(=O)OC[C@H](CO[C@@H]1O[C@H](CO)[C@H](O)[C@H](O)[C@H]1O)OC(=O)CCCCC/C=C\C/C=C\CCCCC

The same reaction in each source database:
- ModelSEED: 1-(9Z,12Z-octadecadienoyl)-2-(7Z-hexadecenoyl)-3-O-beta-D-galactosyl-sn-glycerol = 2 H+ + 1-(9Z,12Z-octadecadienoyl)-2-(7Z,10Z-hexadecadienoyl)-3-O-beta-D-galactosyl-sn-glycerol

Names: RXN-8305.c; RXN-8305.d
EC numbers: 1.14.99.-
Source identifiers: ModelSEED rxn24783, ModelSEED rxn24784
MetaNetX MNXR177168
